Possible Homo sapiens genes, matched automatically to the figure's text: STAR, CYP11A1, CYP17A1, HSD3B2, CYP21A2, CYP11B2, CYP11B1

Caption: The steroidogenic pathway for aldosterone and the ‘hybrid steroids’—18OH-cortisol and 18-oxocortisol. While only CYP11B2 is required for aldosterone production, both CYP17A1 and CYP11B2 contribute to the biosynthesis of the hybrid steroids.
Paper: Primary aldosteronism diagnostics: KCNJ5 mutations and hybrid steroid synthesis in aldosterone-producing adenomas. Juilee Rege, et al. Gland Surg. 2020 Feb;9(1):3-13. PMC7082274, F1
Pathway figure: Steroidogenic pathway for aldosterone and the ‘hybrid steroids’—18OH-cortisol and 18-oxocortisol
